hydroxysporine biosynthetic gene cluster from uncultured bacterium (MIBiG BGC0001223)

Organism: uncultured bacterium (NCBI taxon 77133)
Biosynthetic class: other
Locus: KP274855.1, positions 24901-34582
Annotation: completeness unknown, quality questionable.

Compounds
hydroxysporine: C20H13N3O3, 343.1000 Da; class Tryptophan-derived; SMILES OC1=CC2=C(C=C1)NC3=C2C(C(NC4)=O)=C4C5=C3NC6=CC=C(O)C=C65; bioactivity: antifungal, cytotoxic; structure evidence: NMR [PMID 25872030]

Genes, in cluster order
hysO (AKG47160.1; 490 aa, + strand): HysO. predicted role: biosynthetic, additional; domains DAO
hysD (AKG47161.1; 954 aa, + strand): HysD. predicted role: biosynthetic; domains indsynth
hysC (AKG47162.1; 533 aa, + strand): HysC. predicted role: biosynthetic, additional
hysP (AKG47163.1; 397 aa, + strand): HysP. predicted role: biosynthetic, additional; domains p450
hysX1 (AKG47164.1; 417 aa, + strand): HysX1. predicted role: biosynthetic, additional; domains p450
hysX2 (AKG47165.1; 417 aa, + strand): HysX2. predicted role: biosynthetic, additional; domains p450

References: PMID 25872030